Larocque2014 - Clostridium metabolic network reconstruction (BioModels MODEL1407050000): diffusion
Organism: Clostridioides difficile 630
6 reactions.

1. carbon dioxide diffusion (Trans_co)
   CO2 [extracellular] <-> CO2 [cytosol]

2. water diffusion (Trans_h2o)
   H2O [extracellular] <-> H2O [cytosol]

3. ethanol transport (Trans_eto)
   ethanol [extracellular] <-> ethanol [cytosol]

4. hco3 transport (Trans_hco)
   bicarbonate [extracellular] <-> bicarbonate [cytosol]

5. acetone export (Trans_at)
   acetone [cytosol] -> acetone [extracellular]

6. hydrogen diffusion (Trans_h4)
   H2 [extracellular] <-> H2 [cytosol]